EC 1.17.1.1: CDP-4-dehydro-6-deoxyglucose reductase (BRENDA)
Reaction: CDP-4-dehydro-3,6-dideoxy-D-glucose + NAD(P)+ + H2O = CDP-4-dehydro-6-deoxy-D-glucose + NAD(P)H + H+
Class: Oxidoreductases > Acting on CH or CH2 groups > With NAD+ or NADP+ as acceptor
Synonyms: CDP-4-keto-6-deoxy-D-glucose-3-dehydrogenase system, CDP-4-keto-deoxy-glucose reductase, cytidine diphosphate 4-keto-6-deoxy-D-glucose-3-dehydrogenase, More, NAD(P)H:CDP-4-keto-6-deoxy-D-glucose oxidoreductase, reductase, cytidine diphospho-4-keto-6-deoxy-D-glucose
KEGG pathways: Amino sugar and nucleotide sugar metabolism
MetaCyc pathways: CDP-4-dehydro-3,6-dideoxy-D-glucose biosynthesis

Protein:
- Yersinia pseudotuberculosis, Salmonella enterica [Gonzalez-Porque 1986, Verma 2016]
- 25 VO; Yersinia pseudotuberculosis, Yersinia pseudotuberculosis 25VO [Pape 1969, Gonzalez-Porque 1972]
- LT-2; Salmonella enterica subsp. enterica serovar Typhimurium [Pape 1969]
- gene ascD; Salmonella enterica subsp. enterica serovar Typhimurium, Salmonella enterica subsp. enterica serovar Typhimurium DT104 [Verma 2016]
- gene rfbH; Salmonella enterica subsp. enterica serovar Gallinarum, Salmonella enterica subsp. enterica serovar Gallinarum SG9 [Verma 2016]

Reaction and mechanism:
- CDP-4-dehydro-3,6-dideoxy-D-glucose + NAD(P)+ + H2O = CDP-4-dehydro-6-deoxy-D-glucose + NAD(P)H + H+ (2 proteins, E1 and E3, are involved but no partial reaction is observed in the presence of either alone); Salmonella enterica subsp. enterica serovar Typhimurium, Yersinia pseudotuberculosis [Pape 1969]
- CDP-4-dehydro-3,6-dideoxy-D-glucose + NAD(P)+ + H2O = CDP-4-dehydro-6-deoxy-D-glucose + NAD(P)H + H+ (E1 binds the substrate pyridoxamine 5'-phosphate essential for binding, E3 possesses NADH oxidase activity, may be the reductase); Yersinia pseudotuberculosis [Gonzalez-Porque 1972]
- CDP-4-dehydro-3,6-dideoxy-D-glucose + NAD(P)+ + H2O = CDP-4-dehydro-6-deoxy-D-glucose + NAD(P)H + H+ (mechanism); Salmonella enterica subsp. enterica serovar Typhimurium, Yersinia pseudotuberculosis [Pape 1969, Gonzalez-Porque 1972]
- CDP-4-dehydro-3,6-dideoxy-D-glucose + NAD(P)+ + H2O = CDP-4-dehydro-6-deoxy-D-glucose + NAD(P)H + H+ (role of the enzymes E1 and E3, as well as role of the cofactor. Multicomponent system consisting of substrate, NADH or NADPH, enzyme E1: recognition unit of the system by binding to the substrate through the amino group of the coenzyme, enzyme E3: acts as the dehydrogenase of the system, and cofactor: pyridoxamine 5'-phosphate); Yersinia pseudotuberculosis [Gonzalez-Porque 1972]
- CDP-4-dehydro-3,6-dideoxy-D-glucose + NAD(P)+ + H2O = CDP-4-dehydro-6-deoxy-D-glucose + NAD(P)H + H+ 2 proteins, E1 and E3, are involved but no partial reaction is observed in the presence of either alone; Yersinia pseudotuberculosis [Gonzalez-Porque 1986]
- CDP-4-dehydro-3,6-dideoxy-D-glucose + NAD(P)+ + H2O = CDP-4-dehydro-6-deoxy-D-glucose + NAD(P)H + H+ mechanism; Yersinia pseudotuberculosis [Gonzalez-Porque 1986]
- CDP-4-dehydro-3,6-dideoxy-D-glucose + NAD(P)+ + H2O = CDP-4-dehydro-6-deoxy-D-glucose + NAD(P)H + H+ role of the enzymes E1 and E3, as well as role of the cofactor. Multicomponent system consisting of substrate, NADH or NADPH, enzyme E1: recognition unit of the system by binding to the substrate through the amino group of the coenzyme, enzyme E3: acts as the dehydrogenase of the system, and cofactor: pyridoxamine 5'-phosphate; Yersinia pseudotuberculosis [Gonzalez-Porque 1986]

Natural substrates and products:
- CDP-4-dehydro-3,6-dideoxy-D-glucose + NAD+ + H2O -> CDP-4-dehydro-6-deoxy-D-glucose + NADH + H+; Salmonella enterica subsp. enterica serovar Typhimurium, Salmonella enterica subsp. enterica serovar Gallinarum, Salmonella enterica subsp. enterica serovar Gallinarum SG9, Salmonella enterica subsp. enterica serovar Typhimurium DT104 [Verma 2016]
- CDP-4-dehydro-3,6-dideoxy-D-glucose + NAD+ + H2O <=> CDP-4-dehydro-6-deoxy-D-glucose + NADH + H+; Salmonella enterica [Verma 2016]
- CDP-4-dehydro-6-deoxy-D-glucose + NAD(P)H; comment, then products: biosynthesis of 3,6-dideoxysugars CDP-4-dehydro-3,6-dideoxy-D-glucose + NAD(P)+ + H2O; Yersinia pseudotuberculosis [Gonzalez-Porque 1986]

Substrates and products:
- CDP-4-dehydro-3,6-dideoxy-D-glucose + NAD+ + H2O <=> CDP-4-dehydro-6-deoxy-D-glucose + NADH + H+; Salmonella enterica subsp. enterica serovar Typhimurium, Salmonella enterica subsp. enterica serovar Gallinarum, Salmonella enterica subsp. enterica serovar Gallinarum SG9, Salmonella enterica subsp. enterica serovar Typhimurium DT104 [Verma 2016]
- CDP-4-dehydro-6-deoxy-D-glucose + NAD(P)H -> CDP-4-dehydro-3,6-dideoxy-D-glucose + NAD(P)+ + H2O; Salmonella enterica subsp. enterica serovar Typhimurium, Yersinia pseudotuberculosis, Yersinia pseudotuberculosis 25VO [Pape 1969]
- CDP-4-dehydro-6-deoxy-D-glucose + NAD(P)H biosynthesis of 3,6-dideoxysugars; products: CDP-4-dehydro-3,6-dideoxy-D-glucose + NAD(P)+ + H2O; Yersinia pseudotuberculosis [Gonzalez-Porque 1986]
- CDP-4-dehydro-6-deoxy-D-glucose + NAD(P)H the substrate undergoes substitution of a hydroxyl group by a hydrogen atom at carbon atom 3 from glucose, it is supposed that the reaction is triggered by an attack from a hydride ion from NAD(P)H to atom carbon 3; products: CDP-4-dehydro-3,6-dideoxy-D-glucose + NAD(P)+ + H2O; Yersinia pseudotuberculosis [Gonzalez-Porque 1986]

Cofactors:
- 0.37 SH groups per molecule of enzyme E3, in the absence of SDS and 1 SH group per molecule of enzyme E3 in the presence of SDS, the single SH group in enzyme E3 is essential for activity; Yersinia pseudotuberculosis [Gonzalez-Porque 1972]
- 4.3 SH per mol of enzyme E1 in the presence of SDS, calculated using a molecular weight of 61000 Da; Yersinia pseudotuberculosis [Gonzalez-Porque 1972]
- 0.37 SH groups per molecule of enzyme E3, in the absence of SDS and 1 SH group per molecule of enzyme E3 in the presence of SDS, the single SH group in enzyme E3 is essential for activity; Yersinia pseudotuberculosis [Gonzalez-Porque 1986]
- 3.8 SH groups per molecule of enzyme E1, in the presence and absence of SDS; Yersinia pseudotuberculosis [Gonzalez-Porque 1986]
- derivatives of vitamin B6 such as pyridoxine, pyridoxine 5'-phosphate, pyridoxal, pyridoxal 5'-phosphate, pyridoxamine and pyridoxamine 5'-phosphate have stimulatory effect on the reaction, indicating that the amino group and the phosphate group are necessary for the reaction; Yersinia pseudotuberculosis [Gonzalez-Porque 1986]
- NAD+; Salmonella enterica subsp. enterica serovar Typhimurium, Salmonella enterica, Salmonella enterica subsp. enterica serovar Gallinarum [Verma 2016]
- NADH; Salmonella enterica subsp. enterica serovar Typhimurium, Salmonella enterica, Salmonella enterica subsp. enterica serovar Gallinarum [Verma 2016]
- NADH the second substrate of the reaction, the hydrogen donor; Yersinia pseudotuberculosis [Gonzalez-Porque 1986]
- NADPH; Salmonella enterica subsp. enterica serovar Typhimurium, Yersinia pseudotuberculosis [Pape 1969]
- NADPH the second substrate of the reaction, the hydrogen donor; Yersinia pseudotuberculosis [Gonzalez-Porque 1986]
- pyridoxamine 5'-phosphate (bound to enzyme E1 through an ionic interaction with a positive charge on the surface of the enzyme, the cofactor is needed for the binding of the substrate to the enzyme); Yersinia pseudotuberculosis [Gonzalez-Porque 1972]
- pyridoxamine 5'-phosphate bound to enzyme E1 through an ionic interaction with a positive charge on the surface of the enzyme, the cofactor is needed for the binding of the substrate to the enzyme; Yersinia pseudotuberculosis [Gonzalez-Porque 1986]

Metals and ions:
- no divalent cation required; Salmonella enterica subsp. enterica serovar Typhimurium, Yersinia pseudotuberculosis [Pape 1969]

Inhibitors (-):
- 5,5'-dithiobis(2-nitrobenzoate); Yersinia pseudotuberculosis [Gonzalez-Porque 1972]
- 5,5'-dithiobis(2-nitrobenzoate) (89% inhibition at 10 mM); Yersinia pseudotuberculosis [Pape 1969]
- 5,5'-dithiobis(2-nitrobenzoate) inhibits the activity of the whole system; Yersinia pseudotuberculosis [Gonzalez-Porque 1986]
- iodoacetamide (85% inhibition at 100 mM); Yersinia pseudotuberculosis [Pape 1969]
- N-ethylmaleimide (88% inhibition at 10 mM); Yersinia pseudotuberculosis [Pape 1969]
- N-ethylmaleimide (enzyme E1: dithiothreitol in excess protects against inhibition); Yersinia pseudotuberculosis [Gonzalez-Porque 1972]
- N-ethylmaleimide inhibits the activity of the whole system; Yersinia pseudotuberculosis [Gonzalez-Porque 1986]
- p-chloromercuribenzoate (91% inhibition at 1 mM); Yersinia pseudotuberculosis [Pape 1969]
- p-Chlorophenylsulfonate (91% inhibition at 1 mM); Yersinia pseudotuberculosis [Pape 1969]
- ZINC00020252 (inhibits CDP-6-deoxy-D-xylo-4-hexulose-3-dehydrase); Salmonella enterica subsp. enterica serovar Gallinarum, Salmonella enterica subsp. enterica serovar Typhimurium [Verma 2016]
- ZINC00057147 (inhibits CDP-6-deoxy-D-xylo-4-hexulose-3-dehydrase); Salmonella enterica subsp. enterica serovar Gallinarum, Salmonella enterica subsp. enterica serovar Typhimurium [Verma 2016]
- ZINC00057347 (inhibits CDP-6-deoxy-D-xylo-4-hexulose-3-dehydrase); Salmonella enterica subsp. enterica serovar Gallinarum, Salmonella enterica subsp. enterica serovar Typhimurium [Verma 2016]
- ZINC00057358 (inhibits CDP-6-deoxy-D-xylo-4-hexulose-3-dehydrase); Salmonella enterica subsp. enterica serovar Gallinarum, Salmonella enterica subsp. enterica serovar Typhimurium [Verma 2016]
- ZINC03201893 (inhibits CDP-4-dehydro-6-deoxyglucose reductase); Salmonella enterica [Verma 2016]
- ZINC03794794 (inhibits CDP-6-deoxy-D-xylo-4-hexulose-3-dehydrase); Salmonella enterica subsp. enterica serovar Gallinarum, Salmonella enterica subsp. enterica serovar Typhimurium [Verma 2016]
- ZINC03830609 (inhibits CDP-6-deoxy-D-xylo-4-hexulose-3-dehydrase); Salmonella enterica subsp. enterica serovar Gallinarum, Salmonella enterica subsp. enterica serovar Typhimurium [Verma 2016]
- ZINC03831425 (inhibits CDP-4-dehydro-6-deoxyglucose reductase); Salmonella enterica [Verma 2016]
- ZINC03831426 (inhibits CDP-4-dehydro-6-deoxyglucose reductase); Salmonella enterica [Verma 2016]
- ZINC03831427 (inhibits CDP-4-dehydro-6-deoxyglucose reductase); Salmonella enterica [Verma 2016]
- ZINC03831428 (inhibits CDP-4-dehydro-6-deoxyglucose reductase); Salmonella enterica [Verma 2016]
- ZINC06507052 (inhibits CDP-6-deoxy-D-xylo-4-hexulose-3-dehydrase); Salmonella enterica subsp. enterica serovar Gallinarum, Salmonella enterica subsp. enterica serovar Typhimurium [Verma 2016]
- ZINC08551105 (inhibits CDP-4-dehydro-6-deoxyglucose reductase); Salmonella enterica [Verma 2016]
- ZINC08551106 (inhibits CDP-4-dehydro-6-deoxyglucose reductase); Salmonella enterica [Verma 2016]
- ZINC08551107 (inhibits CDP-4-dehydro-6-deoxyglucose reductase); Salmonella enterica [Verma 2016]
- ZINC12503116 (inhibits CDP-6-deoxy-D-xylo-4-hexulose-3-dehydrase); Salmonella enterica subsp. enterica serovar Gallinarum, Salmonella enterica subsp. enterica serovar Typhimurium [Verma 2016]
- ZINC20444132 (inhibits CDP-6-deoxy-D-xylo-4-hexulose-3-dehydrase); Salmonella enterica subsp. enterica serovar Gallinarum, Salmonella enterica subsp. enterica serovar Typhimurium [Verma 2016]

KM:
- 0.15 mM for CDP-4-keto-6-deoxy-D-glucose; Yersinia pseudotuberculosis [Pape 1969]

Variants:
- a mutant which cannot synthesize CDP-abequose is found to be missing E1; Salmonella enterica subsp. enterica serovar Typhimurium [Pape 1969]

Subunits:
- enzyme structure prediction, model; Salmonella enterica subsp. enterica serovar Typhimurium, Salmonella enterica, Salmonella enterica subsp. enterica serovar Gallinarum [Verma 2016]
- monomer (enzyme E3: 1 * 40000, SDS-PAGE, enzyme E1: 1 * 61000, SDS-PAGE, 2 proteins E1 and E3 are involved but no partial reaction has been observed in the presence of either alone); Yersinia pseudotuberculosis [Gonzalez-Porque 1972]
- monomer enzyme E3: 1 * 40000, SDS-PAGE, enzyme E1: 1 * 61000, SDS-PAGE, 2 proteins E1 and E3 are involved but no partial reaction has been observed in the presence of either alone; Yersinia pseudotuberculosis [Gonzalez-Porque 1986]

Molecular weight:
- 35000 45000 enzyme E3, thin-layer chromatography on Sephadex G-100; Yersinia pseudotuberculosis [Gonzalez-Porque 1986]
- 35000-45000 Da (enzyme E3, thin-layer chromatography on Sephadex G-100); Yersinia pseudotuberculosis [Gonzalez-Porque 1972]
- 40000 Da (enzyme E3: 1 * 40000, SDS-PAGE, enzyme E1: 1 * 61000, SDS-PAGE, 2 proteins E1 and E3 are involved but no partial reaction has been observed in the presence of either alone); Yersinia pseudotuberculosis [Gonzalez-Porque 1972]
- 40000 enzyme E3: 1 * 40000, SDS-PAGE, enzyme E1: 1 * 61000, SDS-PAGE, 2 proteins E1 and E3 are involved but no partial reaction has been observed in the presence of either alone; Yersinia pseudotuberculosis [Gonzalez-Porque 1986]
- 50000-70000 Da (enzyme E1, thin-layer chromatography on Sephadex G-100); Yersinia pseudotuberculosis [Gonzalez-Porque 1972]
- 60000 70000 enzyme E1, thin-layer chromatography on Sephadex G-100; Yersinia pseudotuberculosis [Gonzalez-Porque 1986]
- 61000 Da (enzyme E3: 1 * 40000, SDS-PAGE, enzyme E1: 1 * 61000, SDS-PAGE, 2 proteins E1 and E3 are involved but no partial reaction has been observed in the presence of either alone); Yersinia pseudotuberculosis [Gonzalez-Porque 1972]
- 61000 enzyme E3: 1 * 40000, SDS-PAGE, enzyme E1: 1 * 61000, SDS-PAGE, 2 proteins E1 and E3 are involved but no partial reaction has been observed in the presence of either alone; Yersinia pseudotuberculosis [Gonzalez-Porque 1986]
- cofactor: 200-400, gel filtration on Bio Gel P2; Yersinia pseudotuberculosis [Gonzalez-Porque 1986]

pH optimum:
- 7.3; Yersinia pseudotuberculosis [Pape 1969]
- 7.5 (assay at); Yersinia pseudotuberculosis [Gonzalez-Porque 1972]

pH range:
- 5.5-8.5 (pH 5.5: about 60% of activity maximum, pH 8.5: about 40% of activity maximum); Yersinia pseudotuberculosis [Pape 1969]

Temperature optimum:
- 25 °C (assay at); Yersinia pseudotuberculosis [Gonzalez-Porque 1972]

Storage:
- frozen, for months without loss of activity, enzyme E1; Yersinia pseudotuberculosis [Gonzalez-Porque 1986]
- lyophilized powder: enzyme E3 not stable; Yersinia pseudotuberculosis [Gonzalez-Porque 1986, Gonzalez-Porque 1972]
- lyophilized powder: for months, enzyme E1; Yersinia pseudotuberculosis [Gonzalez-Porque 1986, Gonzalez-Porque 1972]

Cloning:
- gene ascD, sequence analysis and comparisons; Salmonella enterica subsp. enterica serovar Typhimurium [Verma 2016]
- gene rfbH, sequence analysis and comparisons; Salmonella enterica subsp. enterica serovar Gallinarum [Verma 2016]
- sequence analysis and comparisons; Salmonella enterica [Verma 2016]

Purification:
- enzyme E1: using filtration on a Sephadex G-100 column and column chromatography on DEAE-cellulose, enzyme E3: using two filtrations on Sephadex G-100 columns; Yersinia pseudotuberculosis [Pape 1969]
- of cofactor, using streptomycin sulfate precipitation, ammonium sulfate precipitation and dialysis, DEAE-cellulose chromatography, ultrafiltration, Bio Gel P-2 filtration and ion exchange chromatography on Dowex-1; Yersinia pseudotuberculosis [Gonzalez-Porque 1986]
- the first three steps are common to the purification of enzyme E1, enzyme E3 and cofactor, their separation can be accomplished after step 4, step 1: preparation of the crude extract, step 2: streptomycin sulfate precipitation, step 3: ammonium sulfate precipitation and dialysis, step 4: DEAE-cellulose chromatography, step 5: purification of enzyme E1, gel filtration on Sephadex G-100, step 6: second DEAE-cellulose chromatography, step 7: preparative polyacrylamide gel electrophoresis, step 5': purification of enzyme E3, gel filtration on Sephadex G-100, step 6': second DEAE-cellulose chromatography, step 7': third DEAE-cellulose chromatography; Yersinia pseudotuberculosis [Gonzalez-Porque 1986, Gonzalez-Porque 1972]

Application:
- drug development (the enzyme is a drug target); Salmonella enterica subsp. enterica serovar Typhimurium, Salmonella enterica, Salmonella enterica subsp. enterica serovar Gallinarum [Verma 2016]

Names used:
- 2 proteins E1 and E3 are involved but no partial reaction has been observed in the presence of either alone; Salmonella enterica subsp. enterica serovar Typhimurium, Yersinia pseudotuberculosis [Pape 1969]
- ascD; Salmonella enterica subsp. enterica serovar Typhimurium [Verma 2016]
- CDP-6-deoxy-D-xylo-4-hexulose-3-dehydrase; Salmonella enterica subsp. enterica serovar Typhimurium, Salmonella enterica subsp. enterica serovar Gallinarum [Verma 2016]
- More 2 proteins E1 and E3 are involved but no partial reaction has been observed in the presence of either alone; Yersinia pseudotuberculosis [Gonzalez-Porque 1986]
- rfbH; Salmonella enterica subsp. enterica serovar Gallinarum [Verma 2016]

Specific activity (µmol/min/mg):
- 0.11 E1; Yersinia pseudotuberculosis [Gonzalez-Porque 1986]
- 0.32 E3; Yersinia pseudotuberculosis [Gonzalez-Porque 1986]

References:
[Gonzalez-Porque 1986] Gonzalez-Porque, P. Cytidine diphosphate 4-keto-6-deoxy-D-glucose-3-dehydrogenase (1986), Coenzymes and cofactors, Glutathione, Chem. Biochem. Med. Aspects Pt. A (Dolphin D, Poulson R, Avromonic O, eds. ) John Wiley & Sons, New York, 1, 391-419.
[Pape 1969] Pape, H.; Strominger, J.L. Enzymatic synthesis of cytidine diphosphate 3,6-dideoxyhexoses. V. Partial purification of the two protein components required for introduction of the 3-deoxy group (1969), J. Biol. Chem., 244, 3598-3604.
[Gonzalez-Porque 1972] Gonzalez-Porque, P.; Strominger, J.L. Enzymatic synthesis of cytidine diphosphate 3,6-dideoxyhexoses. VI. Purification to homogeneity and some properties of cytidine diphosphate-D-glucose oxidoreductase, enzyme E1 and enzyme E3 (1972), J. Biol. Chem., 247, 6748-6756.
[Verma 2016] Verma, A.; Goel, N.; Laxmi, V.; Rathi, B.; Sharda, S. Elucidating vital drug targets of Salmonella enterica utilizing the bioinformatic approach (2016), J. Pharm. Sci. Res., 8, 71-78 .